One subsystem of OptFlux repository model Arabidopsis_core_model, a genome-scale metabolic model of Arabidopsis thaliana: 11 reactions and 29 genes.

- O2, oxygen + Ribulose 1,5-bisphosphate -> 2 H+, proton + 3-Phosphoglycerate + 2-Phosphoglycolate in the chloroplast. RuBisCO (EC 4.1.1.39), encoded by 8*(rbcL) and 8*(RBCS1B or RBCS2B or RBCS1A or RBCS3B).
- H2O, water + 2-Phosphoglycolate -> Orthophosphate + Glycolate in the chloroplast. PGCA phosphorylase (EC 3.1.3.18), encoded by PGLP1 or AT5G36790 or PGLP2.
- 2 Hydrogen peroxide -> O2, oxygen + 2 H2O, water in the peroxisome. Catalase (EC 1.11.1.6), encoded by 4*(CAT3 or CAT1 or CAT2).
- Glycolate + O2, oxygen -> Glyoxylate + Hydrogen peroxide in the peroxisome. GCA oxidase (EC 1.1.3.15), encoded by GOX1 or GOX2 or HAOX2 or GOX3.
- NAD+ + Malate <-> NADH + H+, proton + Oxaloacetate in the peroxisome. Mal dehydrogenase (EC 1.1.1.37), encoded by PMDH1 or PMDH2.
- Hydroxypyruvate + NADH + H+, proton -> Glycerate + NAD+ in the peroxisome. GCEA dehydrogenase (EC 1.1.1.29), encoded by HPR.
- ATP + Glycerate -> H+, proton + ADP + 3-Phosphoglycerate in the chloroplast. GCEA kinase (EC 2.7.1.31), encoded by AT1G80380.
- H+, proton + Glycine + Lipoylprotein -> CO2, carbon dioxide + Aminomethyldihydrolipoylprotein in the mitochondrion. Gly dehydrogenase (EC 1.4.4.2), encoded by 2*(GLDP1 or GLDP2).
- Aminomethyldihydrolipoylprotein + 5,6,7,8-Tetrahydrofolate -> Dihydrolipolprotein + 5,10-Methylenetetrahydrofolate + Ammonia in the mitochondrion. Aminomethyltransferase (EC 2.1.2.10), encoded by AT1G11860.
- NAD+ + Dihydrolipolprotein -> H+, proton + NADH + Lipoylprotein in the mitochondrion. DHL dehydrogenase (EC 1.8.1.4), encoded by 2*(mtLPD1 or mtLPD2).
- H2O, water + Glycine + 5,10-Methylenetetrahydrofolate <-> 5,6,7,8-Tetrahydrofolate + Serine in the mitochondrion. Gly hydroxymethyltransferase (EC 2.1.2.1), encoded by 4*(SHM1 or SHM2).

Subsystem: photorespiration